Sodium- and chloride-dependent neutral and basic amino acid transporter B(0+) (gene SLC6A14, UniProt Q9UN76, HMDBP03302); also called Amino acid transporter ATB0+, Solute carrier family 6 member 14

Organism: Homo sapiens
Location: Membrane; Multi-pass membrane protein
General function: Involved in neurotransmitter:sodium symporter activity
Specific function: Mediates the uptake of a broad range of neutral and cationic amino acids (with the exception of proline) in a Na(+)/Cl(-)-dependent manner
Domains: SNF (PF00209)

Associated metabolites
Sodium; L-Proline (PMID 17139284, 17016423)

Gene Ontology
Component: membrane; membrane part; intrinsic to membrane; integral to plasma membrane; integral to membrane; cell part
Function: transporter activity; transmembrane transporter activity; neurotransmitter transporter activity; neurotransmitter:sodium symporter activity
Process: neurotransmitter transport; transport; establishment of localization

References
PMID 15489334, PMID 15772651, PMID 10446133, PMID 14660737, PMID 14660752